Ortholog: cyclo(L-tyrosyl-L-tyrosyl) synthase
KEGG ortholog K17484
EC: 2.3.2.21

[Functional classification]
* KEGG Orthology (KO) > Not Included in Pathway or Brite > Unclassified: metabolism > Enzymes with EC numbers
* Enzymes > 2. Transferases > 2.3  Acyltransferases > 2.3.2  Aminoacyltransferases > 2.3.2.21  cyclo(L-tyrosyl-L-tyrosyl) synthase

[Genes in model organisms]
* Mycobacterium tuberculosis H37Rv: Rv2275

[References]
* Vetting MW et al. The structure and mechanism of the Mycobacterium tuberculosis cyclodityrosine synthetase. Nat Chem Biol 6:797-9 (2010) PMID:20852636
